UMP biosynthesis via de novo pathway in Streptococcus pyogenes serotype M6 (strain ATCC BAA-946 / MGAS10394)

Class: Pyrimidine metabolism

Sub-pathway: (S)-dihydroorotate from bicarbonate
Step 1 of 3: Carbamoyl phosphate synthase small chain, gene carA (M6_Spy0660), UniProt Q5XCR8, EC 6.3.5.5
  hydrogencarbonate + L-glutamine + 2 ATP + H2O = carbamoyl phosphate + L-glutamate + 2 ADP + phosphate + 2 H(+) [RHEA:18633]
  L-glutamine + H2O = L-glutamate + NH4(+) [RHEA:15889]
  Function: Small subunit of the glutamine-dependent carbamoyl phosphate synthetase (CPSase). CPSase catalyzes the formation of carbamoyl phosphate from the ammonia moiety of glutamine, carbonate, and phosphate donated by ATP, constituting the first step of 2 biosynthetic pathways, one leading to arginine and/or urea and the other to pyrimidine nucleotides. The small subunit (glutamine amidotransferase) binds and cleaves glutamine to supply the large subunit with the substrate ammonia.
  Evidence for the pathway: by sequence model
Step 1 of 3: Carbamoyl phosphate synthase large chain, gene carB (M6_Spy0662), UniProt Q5XCR6, EC 6.3.4.16, 6.3.5.5
  hydrogencarbonate + L-glutamine + 2 ATP + H2O = carbamoyl phosphate + L-glutamate + 2 ADP + phosphate + 2 H(+) [RHEA:18633]
  hydrogencarbonate + NH4(+) + 2 ATP = carbamoyl phosphate + 2 ADP + phosphate + 2 H(+) [RHEA:18029]
  Cofactors: Mg(2+), Mn(2+)
  Evidence for the pathway: by sequence model
Step 2 of 3: Aspartate carbamoyltransferase catalytic subunit, gene pyrB (M6_Spy0659), UniProt Q5XCR9, EC 2.1.3.2
  carbamoyl phosphate + L-aspartate = N-carbamoyl-L-aspartate + phosphate + H(+) [RHEA:20013]
  Function: Catalyzes the condensation of carbamoyl phosphate and aspartate to form carbamoyl aspartate and inorganic phosphate, the committed step in the de novo pyrimidine nucleotide biosynthesis pathway.
  Evidence for the pathway: by sequence model
Step 3 of 3: Dihydroorotase, gene pyrC (M6_Spy0726), UniProt Q5XCK2, EC 3.5.2.3
  (S)-dihydroorotate + H2O = N-carbamoyl-L-aspartate + H(+) [RHEA:24296]
  Cofactors: Zn(2+)
  Function: Catalyzes the reversible cyclization of carbamoyl aspartate to dihydroorotate.
  Evidence for the pathway: by sequence model

Sub-pathway: UMP from orotate
Step 1 of 2: Orotate phosphoribosyltransferase, gene pyrE (M6_Spy0721), UniProt Q5XCK7, EC 2.4.2.10
  orotidine 5'-phosphate + diphosphate = orotate + 5-phospho-alpha-D-ribose 1-diphosphate [RHEA:10380]
  Cofactors: Mg(2+)
  Evidence for the pathway: by sequence model
Step 2 of 2: Orotidine 5'-phosphate decarboxylase, gene pyrF (M6_Spy0720), UniProt Q5XCK8, EC 4.1.1.23
  orotidine 5'-phosphate + H(+) = UMP + CO2 [RHEA:11596]
  Evidence for the pathway: by sequence model
